Extrinsic and intrinsic apoptotic pathways
Regulated Cell Death of Alveolar Macrophages in Acute Lung Inflammation: Current Knowledge and Perspectives. Siwei Xia, et al. J Inflamm Res. 2024;17(NA). PMC11669335, F2

The extrinsic and intrinsic apoptotic pathways. The extrinsic apoptotic pathway is activated when the ligand activates the death receptor, recruiting FADD and Caspase-8/10 to form the death-inducing signalling complex (DISC). Subsequent activation of Caspase-8/10 and death effector Caspase-3/7 induces apoptosis. The intrinsic apoptotic pathway involves the activity of the BCL-2 family of proteins located in the outer mitochondrial membrane, and many stimuli lead to permeability of the mitochondrial outer membrane (MOMP) and further release of cytochrome C. The latter binds to APAF-1 to form the DISC. The latter binds APAF-1 to form apoptotic bodies, which then activate Caspase-9 and downstream Caspase-3/7. In some cells, Bid cleavage also activates BAK/BAX thereby leading to the release of cytochrome c from mitochondria and promoting apoptosis. Created in BioRender. Xia, S. (2024) https://BioRender.com/z40q507

Candidate Homo sapiens genes, from OCR of the figure and alias matching: FADD, BAX, BID, APAF1
